Redox Regulation of Circadian Molecular Clock in Chronic Airway Diseases
Redox Regulation of Circadian Molecular Clock in Chronic Airway Diseases. Isaac K. Sundar, et al. Free Radic Biol Med. ;119:121-128. PMC5910271, F2

Oscillation of NAD+ play an important role in modulating the functions of NAD+-dependent enzymes such as SIRT1, and poly(ADP-ribose) polymerase 1 (PARP1). These molecules part take in the posttranslational modification of clock proteins (e.g. BMAL1, PER2). Moreover, NAD+ affects mitochondrial metabolism via SIRT3 activation. It has been shown that the level and/or activity of the redox-sensitive transcription factor (NRF2) and other antioxidant enzymes that regulate protection against oxidative stress response oscillate in a rhythmic manner both in vitro and in vivo. This includes glutathione peroxidase (GPx), glutathione reductase (GR), catalase, superoxide dismutase (SOD) and peroxiredoxins (PRXs) (which peaks during the day). Recently, it has been shown that pentose phosphate pathways (PPP), a key pathway in NADPH metabolism, also affects circadian oscillations in a redox-dependent manner. Nrf2 plays a vital role in the interplay between redox and circadian oscillations (in human cells, mouse tissues and flies). The GSH systems is catalyzed by the enzyme GPx which allows reaction of two GSH molecules with H2O2 to form H2O and the oxidized form of GSH, glutathione disulfide (GSSG). The next step in this reaction is catalyzed by GR which requires NADPH as a hydrogen donor that comes from the PPP signaling. Oxidative stress-mediated increases in reactive oxygen species (ROS) can directly or indirectly affect both the NAD recovery pathway and GSH/GSSG redox signaling in the lungs. Increased oxidative burden in the lungs (e.g. elevated ROS) can lead to a reduction in SIRT1 and Nrf2, both vital contributors to clock function. Modulating the activity of clock regulators at particular times using novel chronopharmacological agents (e.g. REV-ERB agonists (SR9009, SR9011, GSK4112) and SIRT activators (SRT1720, SRT2183) may attenuate or even reverse molecular clock dysregulation during chronic airway disease such as COPD, asthma and fibrosis.

Text mining of the figure suggests these Homo sapiens genes: SIRT3, SIRT1, CLOCK, BMAL1
